Text mining of the figure suggests these Homo sapiens genes: IGF1, SOST, IGF1R, AXIN2, MSC, MTOR

Caption: The IGF-1R is activated by its ligand IGF-1 and by mechanical loading. Its activation is further regulated by a number of factors including the estrogen receptor-alpha (ER) and certain integrins, as well as its interaction with the Wnt signaling pathway. Downstream effectors of the IGF-1R include the P13K/Akt/mTOR pathway, the Ras/Raf/MAPK pathway, and in association with Wnt the β-catenin pathway. In addition to stimulating the expression of a number of proliferation and differentiation genes involved with osteogenesis, expression of IGF-1 is also increased in osteocytes, and this serves to enhance the stimulation by mechanical loading as well as to activate cells such as osteoblasts and mesenchymal stem cells that may not be directly activated by mechanical loading.
Paper: IGF-1 signaling mediated cell-specific skeletal mechano-transduction. Faming Tian, et al. J Orthop Res. ;36(2):576-583. PMC5839951, F1
Pathway figure: IGF-1 signaling mediated cell-specific skeletal mechano-transduction
